SynGO synapse annotation of A0A4D6IX63
GO-CAM causal activity model. Organism: not stated.
Rationale: Figure 4c, S7, S7: pulldown of endogenous RPS23RG1 in wildtype and RPS23RG1-knockout mice showed interaction with PSD93 (DLG2) and PSD95 (DLG4). Figure 4d: confocal imaging of overexpressed human HA-tagged RPS23RG1 in mouse primary neuronal cultures showed partial co-localization with PSD93 (DLG2) and PSD95 (DLG4). Further, authors showed RPS23RG1 enhanced PSD93 and PSD95 turnover (Fig. 3, 4).. Experimental description: annotated the confocal localization evidence in Figure 4d; "HA-tagged human RR1 was transfected into WT mouse primary neurons at DIV4." the human protein sequence is described in PMID:26733416 and is available as GenBank nucleotide ID MH807581.1

Annotated activities:
1. activity of A0A4D6IX63 [cell-based assay, confocal microscopy, direct assay, immunodetection assay, over expression analysis: PMID 30292394]
   occurs in: postsynapse [PMID 30292394]

Gene products: A0A4D6IX63